Automatic matches of the figure's words to Homo sapiens gene names (unchecked): HIF1A, MTOR, FOXP3
Automatic matches of the figure's words to Mus musculus gene names (unchecked): Hif1a, Mtor, Foxp3

Caption: The metabolic pathways utilized by T cells in nutrient replete versus metabolically challenging environments. Under homeostatic conditions, glucose enters the cytosol of activated T cells and is converted into pyruvate via glycolysis (). Pyruvate can either be further metabolized into lactate and secreted or entered into the tricarboxylic acid (TCA) cycle to generate ATP via the electron transport chain (ETC) in the process of oxidative phosphorylation (OXPHOS) (). Moreover, the glucose breakdown intermediates produced during glycolysis can be metabolized via the pentose phosphate pathway donating important building blocks for nucleotide and amino acid synthesis (). Activated Teff cells rapidly augment fatty acid synthesis while concomitantly decreasing fatty acid oxidation (FAO). In comparison, regulatory T (Treg) cells actively take up exogenous fatty acids to sustain their proliferation through FAO (). In addition, Teff cells rely on glycolysis and glutaminolysis to proliferate and obtain the necessary cofactors for survival while Tregs differentiation is enhanced in glutamine-deprived environments (, ). Foxp3 plays a major role in regulating the metabolic pathways necessary for Treg cells function by upregulating OXPHOS activity (, ), blocking mechanistic target of rapamycin (mTOR) signaling (), and glycolysis (). In the inflamed tissue, in low oxygen conditions, Teff cells upregulate survival mechanisms including the oxygen-sensitive transcription factor, hypoxia-inducible factor (HIF)-1α. HIF-1α promotes anaerobic metabolism through increased expression of glucose transporters, as well as induction of glycolytic enzymes (, ). However, glucose supply is limited in the inflamed tissue while lactate is abundant; therefore, T cells favor the conversation of lactate to pyruvate. Tregs are able to sustain the use of lactate-derived pyruvate as a source of energy through the generation of NAD+ during OXPHOS ().
Paper: Metabolic Adaptations of CD4+ T Cells in Inflammatory Disease. Cristina Dumitru, et al. Front Immunol. 2018;9:540. PMC5862799, F3
Pathway figure: The metabolic pathways utilized by T cells in nutrient replete versus metabolically challenging environments
